Chek1: innate immunity interactions
Curated in InnateDB. Organism: Mus musculus.

- Brca1 interacts with Chek1 (physical association). anti tag coimmunoprecipitation, epithelial cell, embryonic kidney cell line, PMID 24356582
- Chek1 interacts with NR1I2 (physical association). anti tag coimmunoprecipitation, epithelial cell, osteosarcoma cell line, PMID 24356582
- Chek1 interacts with Nr1i2 (physical association). anti bait coimmunoprecipitation, fibroblast, embryonic fibroblast cell line, PMID 24356582
- Chek1 interacts with PARP1 (physical association). anti tag coimmunoprecipitation, epithelial cell, osteosarcoma cell line, PMID 24356582
- Clspn interacts with Chek1 (physical association). anti tag coimmunoprecipitation, epithelial cell, embryonic kidney cell line, PMID 24356582
- Complex of 3 interactors (physical association). anti bait coimmunoprecipitation, fibroblast, embryonic fibroblast cell line, PMID 24356582